One subsystem of iECSE_1348, a genome-scale metabolic model of Escherichia coli SE11: 51 reactions and 90 genes.

1. ATP synthase (four protons for one ATP) (periplasm), EC 3.6.3.14
   ADP [cytosol] + 4 H+ [periplasm] + Phosphate [cytosol] <=> ATP [cytosol] + H2O [cytosol] + 3 H+ [cytosol]
   Genes: ((ECSE_4026 and ECSE_4027 and ECSE_4028) and (ECSE_4021 and ECSE_4022 and ECSE_4023 and ECSE_4024 and ECSE_4025) and ECSE_4029) or ((ECSE_4026 and ECSE_4027 and ECSE_4028) and (ECSE_4021 and ECSE_4022 and ECSE_4023 and ECSE_4024 and ECSE_4025))
   MetaNetX MNXR96136

2. Gamma-butyrobetainyl-CoA: carnitine CoA transferase, EC 2.8.3.21
   Gamma-butyrobetainyl-CoA + L-Carnitine <=> L-Carnitinyl-CoA + Gamma-butyrobetaine  (cytosol)
   Genes: ECSE_0039
   Rhea 28420, 28418; KEGG R10644; MetaNetX MNXR96894

3. Carnitine-CoA racemase, EC 5.1.1
   L-Carnitinyl-CoA <=> D-carnitinyl-CoA  (cytosol)
   Genes: ECSE_0037
   Rhea 30541, 30542; MetaNetX MNXR96896

4. Crotonobetainyl-CoA: carnitine CoA transferase, EC 2.8.3.21
   L-Carnitine + Crotonobetainyl-CoA <=> L-Carnitinyl-CoA + Crotonobetaine  (cytosol)
   Genes: ECSE_0039
   Rhea 28527, 28529; KEGG R10643; MetaNetX MNXR96899

5. Carnityl-CoA dehydratse, EC 4.2.1.149
   L-Carnitinyl-CoA <=> Crotonobetainyl-CoA + H2O  (cytosol)
   Genes: ECSE_0037
   Rhea 28339, 28341; KEGG R10675; MetaNetX MNXR96900

6. Crotonobetaine-CoA Ligase
   ATP + Coenzyme A + Crotonobetaine => ADP + Crotonobetainyl-CoA + Phosphate  (cytosol)
   Genes: ECSE_0038
   Rhea 30081, 30079; MetaNetX MNXR96937

7. Cytochrome oxidase bd (ubiquinol-8: 2 protons) (periplasm)
   2 H+ [cytosol] + 0.5 O2 [cytosol] + Ubiquinol-8 [cytosol] => H2O [cytosol] + 2 H+ [periplasm] + Ubiquinone-8 [cytosol]
   Genes: (ECSE_1040 and ECSE_1041) or (ECSE_0793 and ECSE_0794)
   MetaNetX MNXR97031

8. Cytochrome oxidase bo3 (ubiquinol-8: 4 protons) (periplasm)
   4 H+ [cytosol] + 0.5 O2 [cytosol] + Ubiquinol-8 [cytosol] => H2O [cytosol] + 4 H+ [periplasm] + Ubiquinone-8 [cytosol]
   Genes: ECSE_0454 and ECSE_0455 and ECSE_0456 and ECSE_0457
   MetaNetX MNXR97036

9. Carnitine-CoA Ligase
   ATP + Coenzyme A + L-Carnitine => ADP + L-Carnitinyl-CoA + Phosphate  (cytosol)
   Genes: ECSE_0038
   MetaNetX MNXR96895

10. D-Carnitine-CoA Ligase
   ATP + Coenzyme A + D-Carnitine => ADP + D-carnitinyl-CoA + Phosphate  (cytosol)
   Genes: ECSE_0038
   Rhea 30544, 30543; MetaNetX MNXR96901

11. Formate dehydrogenase (quinone-8) (periplasm)
   Formate [periplasm] + 2 H+ [cytosol] + Ubiquinone-8 [cytosol] => CO2 [periplasm] + H+ [periplasm] + Ubiquinol-8 [cytosol]
   Genes: (ECSE_4178 and ECSE_4179 and ECSE_1563) or (ECSE_1563 and ECSE_1564 and ECSE_1565)
   Rhea 29077, 29075; MetaNetX MNXR99478

12. Glycerol-3-phosphate dehydrogenase (ubiquinone-8)
   Glycerol 3-phosphate + Ubiquinone-8 => Dihydroxyacetone phosphate + Ubiquinol-8  (cytosol)
   Genes: (ECSE_2503 and ECSE_2504 and ECSE_2505) or ECSE_3692
   Rhea 28753, 28752; MetaNetX MNXR99880

13. Glucose dehydrogenase (ubiquinone-8 as acceptor) (periplasm)
   D-Glucose [periplasm] + H2O [periplasm] + Ubiquinone-8 [cytosol] => D-Gluconate [periplasm] + H+ [periplasm] + Ubiquinol-8 [cytosol]
   Genes: ECSE_0124 or ECSE_0895
   MetaNetX MNXR100177

14. Hydrogenase (ubiquinone-8: 2 protons) (periplasm)
   Hydrogen [cytosol] + 2 H+ [cytosol] + Ubiquinone-8 [cytosol] => 2 H+ [periplasm] + Ubiquinol-8 [cytosol]
   Genes: (ECSE_1034 and ECSE_1035 and ECSE_1036) or (ECSE_3279 and ECSE_3280 and ECSE_3281 and ECSE_3282) or (ECSE_2967 and ECSE_2968 and ECSE_2772 and ECSE_2970 and ECSE_2971 and ECSE_2972)
   Rhea 29062, 29061; MetaNetX MNXR100753

15. L-Lactate dehydrogenase (ubiquinone), EC 1.1.2.3
   L-Lactate + Ubiquinone-8 => Pyruvate + Ubiquinol-8  (cytosol)
   Genes: ECSE_3887 or (ECSE_0323 and ECSE_0324 and ECSE_0325)
   MetaNetX MNXR101273

16. Pyruvate oxidase
   H2O + Pyruvate + Ubiquinone-8 => Acetate + CO2 + Ubiquinol-8  (cytosol)
   Genes: ECSE_0929
   Rhea 29168, 29170; MetaNetX MNXR103067

17. D-lactate dehydrogenase
   D-Lactate + Ubiquinone-8 => Pyruvate + Ubiquinol-8  (cytosol)
   Genes: ECSE_2401
   Rhea 29081, 29080; MetaNetX MNXR101039

18. NADH dehydrogenase (ubiquinone-8 & 3 protons) (periplasm), EC 1.6.5.3
   4 H+ [cytosol] + Nicotinamide adenine dinucleotide - reduced [cytosol] + Ubiquinone-8 [cytosol] => 3 H+ [periplasm] + Nicotinamide adenine dinucleotide [cytosol] + Ubiquinol-8 [cytosol]
   Genes: ECSE_2533 and ECSE_2534 and ECSE_2535 and ECSE_2536 and ECSE_2537 and ECSE_2538 and ECSE_2539 and ECSE_2540 and ECSE_2541 and ECSE_2542 and ECSE_2543 and ECSE_2544 and ECSE_2545
   MetaNetX MNXR101864

19. NADH dehydrogenase (ubiquinone-8 )
   H+ + Nicotinamide adenine dinucleotide - reduced + Ubiquinone-8 => Nicotinamide adenine dinucleotide + Ubiquinol-8  (cytosol)
   Genes: ECSE_1174
   Rhea 29109, 29107; MetaNetX MNXR101872

20. NADPH Quinone Reductase (Ubiquinone-8)
   H+ + Nicotinamide adenine dinucleotide phosphate - reduced + Ubiquinone-8 => Nicotinamide adenine dinucleotide phosphate + Ubiquinol-8  (cytosol)
   Genes: ECSE_3309
   Rhea 29114, 29112; MetaNetX MNXR101891

21. NAD transhydrogenase, EC 1.6.1.3, 1.6.1.2, 1.6.1.1
   Nicotinamide adenine dinucleotide + Nicotinamide adenine dinucleotide phosphate - reduced => Nicotinamide adenine dinucleotide - reduced + Nicotinamide adenine dinucleotide phosphate  (cytosol)
   Genes: ECSE_4257 or (ECSE_1723 and ECSE_1724)
   Rhea 11692, 11695; KEGG R00112; MetaNetX MNXR101898

22. Nitrate reductase (Ubiquinol-8) (periplasm)
   2 H+ [cytosol] + Nitrate [cytosol] + Ubiquinol-8 [cytosol] => H2O [cytosol] + 2 H+ [periplasm] + Nitrite [cytosol] + Ubiquinone-8 [cytosol]
   Genes: (ECSE_1554 and ECSE_1555 and ECSE_1279 and ECSE_1278) or (ECSE_1278 and ECSE_1279 and ECSE_1280 and ECSE_1281)
   Rhea 29149, 29148; MetaNetX MNXR101986

23. Nitrite Reductase (NADH), EC 1.7.1.4, 1.7.1.15
   5 H+ + 3 Nicotinamide adenine dinucleotide - reduced + Nitrite => 2 H2O + 3 Nicotinamide adenine dinucleotide + Ammonium  (cytosol)
   Genes: ECSE_3627 and ECSE_3628
   Rhea 24629, 24628; KEGG R00787; MetaNetX MNXR102062

24. Polyphosphate kinase
   ATP + Diphosphate <=> ADP + Inorganic triphosphate  (cytosol)
   Genes: ECSE_2787

25. Polyphosphate kinase
   ATP + Phosphate <=> ADP + Diphosphate  (cytosol)
   Genes: ECSE_2787

26. Quinol monooxygenase (Ubiquinol-8)
   2 O2 + Ubiquinol-8 => 2 H+ + 2 Superoxide anion + Ubiquinone-8  (cytosol)
   Genes: ECSE_3310
   Rhea 29176, 29178; MetaNetX MNXR103392

27. Succinate dehydrogenase (irreversible)
   Ubiquinone-8 + Succinate => Fumarate + Ubiquinol-8  (cytosol)
   Genes: ECSE_0781 and ECSE_0782 and ECSE_0783 and ECSE_0784
   Rhea 29190, 29189; MetaNetX MNXR99641

28. NAD(P) transhydrogenase (periplasm), EC 1.6.1.1
   2 H+ [periplasm] + Nicotinamide adenine dinucleotide - reduced [cytosol] + Nicotinamide adenine dinucleotide phosphate [cytosol] => 2 H+ [cytosol] + Nicotinamide adenine dinucleotide [cytosol] + Nicotinamide adenine dinucleotide phosphate - reduced [cytosol]
   Genes: ECSE_1723 and ECSE_1724
   MetaNetX MNXR104805

29. Thioredoxin reductase (NADPH), EC 1.8.1.9, 1.6.4.5
   H+ + Nicotinamide adenine dinucleotide phosphate - reduced + Oxidized thioredoxin => Nicotinamide adenine dinucleotide phosphate + Reduced thioredoxin  (cytosol)
   Genes: (ECSE_4063 and ECSE_0946) or (ECSE_0946 and ECSE_2871)
   KEGG R02016; MetaNetX MNXR104766

30. Cytochrome oxidase bd (menaquinol-8: 2 protons) (periplasm)
   2 H+ [cytosol] + Menaquinol 8 [cytosol] + 0.5 O2 [cytosol] => H2O [cytosol] + 2 H+ [periplasm] + Menaquinone 8 [cytosol]
   Genes: ECSE_1040 and ECSE_1041
   MetaNetX MNXR97032

31. Formate Dehydrogenase (menaquinone-8) (periplasm)
   Formate [periplasm] + 2 H+ [cytosol] + Menaquinone 8 [cytosol] => CO2 [periplasm] + H+ [periplasm] + Menaquinol 8 [cytosol]
   Genes: (ECSE_1563 and ECSE_1564 and ECSE_1565) or (ECSE_4178 and ECSE_4179 and ECSE_1563)
   MetaNetX MNXR99480

32. Dimethyl sulfoxide reductase (Menaquinol 8)
   Dimethyl sulfoxide + Menaquinol 8 => Dimethyl sulfide + H2O + Menaquinone 8  (cytosol)
   Genes: ECSE_0952 and ECSE_0953 and ECSE_0954
   Rhea 29206, 29203; MetaNetX MNXR97529

33. Glycerol-3-phosphate dehydrogenase (menaquinone-8)
   Glycerol 3-phosphate + Menaquinone 8 => Dihydroxyacetone phosphate + Menaquinol 8  (cytosol)
   Genes: ECSE_2503 and ECSE_2504 and ECSE_2505
   Rhea 29223, 29226; MetaNetX MNXR99881

34. Nitrate reductase (Menaquinol-8) (periplasm)
   2 H+ [cytosol] + Menaquinol 8 [cytosol] + Nitrate [cytosol] => H2O [cytosol] + 2 H+ [periplasm] + Menaquinone 8 [cytosol] + Nitrite [cytosol]
   Genes: (ECSE_1554 and ECSE_1555 and ECSE_1279 and ECSE_1278) or (ECSE_1278 and ECSE_1279 and ECSE_1280 and ECSE_1281)
   Rhea 29141, 29142; MetaNetX MNXR101988

35. Hydrogenase (menaquinone8: 2 protons) (periplasm)
   Hydrogen [cytosol] + 2 H+ [cytosol] + Menaquinone 8 [cytosol] => 2 H+ [periplasm] + Menaquinol 8 [cytosol]
   Genes: (ECSE_1034 and ECSE_1035 and ECSE_1036) or (ECSE_3279 and ECSE_3280 and ECSE_3281 and ECSE_3282)
   Rhea 29052, 29051; MetaNetX MNXR100754

36. Quinol monooxygenase (menaquinol 8)
   Menaquinol 8 + 2 O2 => 2 H+ + Menaquinone 8 + 2 Superoxide anion  (cytosol)
   Genes: ECSE_3310
   Rhea 29186, 29184; MetaNetX MNXR103393

37. L-Lactate dehydrogenase (menaquinone), EC 1.1.2.3
   L-Lactate + Menaquinone 8 => Menaquinol 8 + Pyruvate  (cytosol)
   Genes: ECSE_3887 or (ECSE_0323 and ECSE_0324 and ECSE_0325)
   MetaNetX MNXR101275

38. Trimethylamine N-oxide reductase (menaquinol 8)
   H+ + Menaquinol 8 + Trimethylamine N-oxide => H2O + Menaquinone 8 + Trimethylamine  (cytosol)
   Genes: ECSE_0952 and ECSE_0953 and ECSE_0954
   Rhea 29281, 29282; MetaNetX MNXR104878

39. NADH dehydrogenase (menaquinone-8 & 0 protons)
   H+ + Menaquinone 8 + Nicotinamide adenine dinucleotide - reduced => Menaquinol 8 + Nicotinamide adenine dinucleotide  (cytosol)
   Genes: ECSE_1174
   Rhea 29243, 29246; MetaNetX MNXR101863

40. Trimethylamine N-oxide reductase (menaquinol 8) (periplasm)
   H+ [periplasm] + Menaquinol 8 [cytosol] + Trimethylamine N-oxide [periplasm] => H2O [periplasm] + Menaquinone 8 [cytosol] + Trimethylamine [periplasm]
   Genes: ECSE_1058 and ECSE_1059
   MetaNetX MNXR104879

41. NADH dehydrogenase (menaquinone-8 & 3 protons) (periplasm), EC 1.6.5.3
   4 H+ [cytosol] + Menaquinone 8 [cytosol] + Nicotinamide adenine dinucleotide - reduced [cytosol] => 3 H+ [periplasm] + Menaquinol 8 [cytosol] + Nicotinamide adenine dinucleotide [cytosol]
   Genes: ECSE_2533 and ECSE_2534 and ECSE_2535 and ECSE_2536 and ECSE_2537 and ECSE_2538 and ECSE_2539 and ECSE_2540 and ECSE_2541 and ECSE_2542 and ECSE_2543 and ECSE_2544 and ECSE_2545
   MetaNetX MNXR101865

42. Dimethyl sulfoxide reductase (Menaquinol 8) (periplasm)
   Dimethyl sulfoxide [periplasm] + Menaquinol 8 [cytosol] => Dimethyl sulfide [periplasm] + H2O [periplasm] + Menaquinone 8 [cytosol]
   MetaNetX MNXR97530

43. NADPH Quinone Reductase (Menaquinone-8)
   H+ + Menaquinone 8 + Nicotinamide adenine dinucleotide phosphate - reduced => Menaquinol 8 + Nicotinamide adenine dinucleotide phosphate  (cytosol)
   Genes: ECSE_3309
   Rhea 29116, 29115; MetaNetX MNXR101892

44. Glycerol-3-phosphate dehydrogenase (demethylmenaquinone-8), EC 1.1.99.5
   2-Demethylmenaquinone 8 + Glycerol 3-phosphate => 2-Demethylmenaquinol 8 + Dihydroxyacetone phosphate  (cytosol)
   Genes: ECSE_2503 and ECSE_2504 and ECSE_2505
   MetaNetX MNXR99882

45. Dimethyl sulfoxide reductase (Demethylmenaquinol 8)
   2-Demethylmenaquinol 8 + Dimethyl sulfoxide => 2-Demethylmenaquinone 8 + Dimethyl sulfide + H2O  (cytosol)
   Genes: ECSE_0952 and ECSE_0953 and ECSE_0954
   Rhea 30589, 30587; MetaNetX MNXR97531

46. Hydrogenase (Demethylmenaquinone-8: 2 protons) (periplasm), EC 1.18.99.1
   2-Demethylmenaquinone 8 [cytosol] + Hydrogen [cytosol] + 2 H+ [cytosol] => 2-Demethylmenaquinol 8 [cytosol] + 2 H+ [periplasm]
   Genes: (ECSE_1034 and ECSE_1035 and ECSE_1036) or (ECSE_3279 and ECSE_3280 and ECSE_3281 and ECSE_3282)
   MetaNetX MNXR100755

47. Trimethylamine N-oxide reductase (demethylmenaquinol 8)
   2-Demethylmenaquinol 8 + H+ + Trimethylamine N-oxide => 2-Demethylmenaquinone 8 + H2O + Trimethylamine  (cytosol)
   Genes: ECSE_0952 and ECSE_0953 and ECSE_0954
   Rhea 30583, 30586; MetaNetX MNXR104880

48. NADH dehydrogenase (demethylmenaquinone-8 & 3 protons) (periplasm), EC 1.6.5.3
   2-Demethylmenaquinone 8 [cytosol] + 4 H+ [cytosol] + Nicotinamide adenine dinucleotide - reduced [cytosol] => 2-Demethylmenaquinol 8 [cytosol] + 3 H+ [periplasm] + Nicotinamide adenine dinucleotide [cytosol]
   Genes: ECSE_2533 and ECSE_2534 and ECSE_2535 and ECSE_2536 and ECSE_2537 and ECSE_2538 and ECSE_2539 and ECSE_2540 and ECSE_2541 and ECSE_2542 and ECSE_2543 and ECSE_2544 and ECSE_2545
   MetaNetX MNXR101866

49. Trimethylamine N-oxide reductase (demethylmenaquinol 8) (periplasm)
   2-Demethylmenaquinol 8 [cytosol] + H+ [periplasm] + Trimethylamine N-oxide [periplasm] => 2-Demethylmenaquinone 8 [cytosol] + H2O [periplasm] + Trimethylamine [periplasm]
   Genes: ECSE_1058 and ECSE_1059
   MetaNetX MNXR104881

50. NADH dehydrogenase (demethylmenaquinone-8 & 0 protons)
   2-Demethylmenaquinone 8 + H+ + Nicotinamide adenine dinucleotide - reduced => 2-Demethylmenaquinol 8 + Nicotinamide adenine dinucleotide  (cytosol)
   Genes: ECSE_1174
   Rhea 30509, 30510; MetaNetX MNXR101876

51. NADPH Quinone Reductase (2-Demethylmenaquinone-8)
   2-Demethylmenaquinone 8 + H+ + Nicotinamide adenine dinucleotide phosphate - reduced => 2-Demethylmenaquinol 8 + Nicotinamide adenine dinucleotide phosphate  (cytosol)
   Genes: ECSE_3309
   Rhea 30511, 30513; MetaNetX MNXR101893

Subsystem: Oxidative Phosphorylation